Target: SNED1
Organism: Homo sapiens
Identifier: Q8TER0
Protein name: Sushi, nidogen and EGF-like domain-containing protein 1

Regulation collected from pathway and interaction resources:
Signalling regulators without a cited paper, each acts on SNED1: MAPK1 [iPTMnet]
FOXP3 (Forkhead box protein P3) regulates transcription of SNED1 [HTRIdb; PMID 20554955]

Intercellular roles and location: ecm, extracellular, intracellular, secreted